3'-Amino-3'-deoxy-AMP (cpd04324) in ModelSEED biochemistry

formula C10H14N6O6P, charge -1, mass 346.0; SMILES Nc1ncnc2c1ncn2[C@@H]1O[C@H](COP(=O)([O-])[O-])[C@@H]([NH3+])[C@H]1O; InChIKey WIVGZDLLXCRANL-QYYRPYCUSA-M

Synonyms: 3'-amino-3'-deoxy AMP; 3'-amino-3'-deoxyAMP

KEGG C07026; MetaCyc CPD-10079

Formed in:
- H2O + 3'-amino-3'-deoxy ATP => PPi + H+ + 3'-Amino-3'-deoxy-AMP (rxn25575)
Consumed in:
- 3'-Amino-3'-deoxy-AMP => 3'-Keto-3'-deoxy-AMP (rxn03940, EC 2.-.-.-)
- L-Tyrosine + 3'-Amino-3'-deoxy-AMP <=> H2O + N6,N6,O-Trimethylpuromycin-5'-phosphate (rxn03941)
- H2O + 3'-Amino-3'-deoxy-AMP => Phosphate + 3'-amino-3'-deoxy adenosine (rxn25576)